PDE6H: innate immunity interactions
Curated in InnateDB. Organism: Homo sapiens.

APP physically associates with PDE6H (physical association). protein array, PMID 21832049